Pathway figure: CONSTITUTIVE PHOTOMORPHOGENIC 1 promotes seed germination by destabilizing RGA-LIKE 2 in Arabidopsis
Paper: CONSTITUTIVE PHOTOMORPHOGENIC 1 promotes seed germination by destabilizing RGA-LIKE 2 in Arabidopsis. Byoung-Doo Lee, et al. Plant Physiol. 2022 Jul;189(3):1662-1676. PMC9237706, F8
Automatic matches of the figure's words to Homo sapiens gene names (unchecked): COP1, RGL2

Caption: Model of the COP1–RGL2 regulatory module in seed germination. Upon perception of favorable environmental cues, GA is synthesized in the seeds to induce germination. COP1 is stabilized by GA and interacts with RGL2, a negative regulator of germination-associated genes such as GASA6, EXPA genes, and XTH. The COP1–RGL2 interaction destabilizes RGL2, and consequently germination-associated genes are induced in the imbibed seeds. SPA1 is required for the in vivo interaction. Our model defines a noncanonical pathway by which GA inhibits RGL2 repression of seed germination through the activity of COP1. Arrows signify positive effects; blocked line, negative effect; dashed line, indirect regulation.
